A KEGG ortholog group

## Pathways
* Lysosome (map04142)
* Endocytosis (map04144)
* Synaptic vesicle cycle (map04721)
* Endocrine and other factor-regulated calcium reabsorption (map04961)
* Huntington disease (map05016)

## Functional classification
* KEGG Orthology (KO) > Brite Hierarchies > Protein families: genetic information processing > Membrane trafficking
* KEGG Orthology (KO) > Brite Hierarchies > Protein families: signaling and cellular processes > Exosome
* Membrane trafficking > Endocytosis > Clathrin-mediated endocytosis > AP-2 complex
* Exosome > Exosomal proteins > Exosomal proteins of colorectal cancer cells

Name of this ortholog: AP-2 complex subunit alpha
KEGG ortholog K11824
Symbol: AP2A

## Genes in model organisms
* Homo sapiens (human): AP2A1, AP2A2
* Mus musculus (house mouse): Ap2a1, Ap2a2
* Drosophila melanogaster (fruit fly): AP-2alpha
* Caenorhabditis elegans (nematode): apa-2
* Saccharomyces cerevisiae (budding yeast): APL3
* Arabidopsis thaliana (thale cress): alpha-ADR, AT5G22780
* Rattus norvegicus (rat): Ap2a1, Ap2a2
* Danio rerio (zebrafish): ap2a1
* Schizosaccharomyces pombe (fission yeast): apl3
* Oryza sativa japonica (Japanese rice): 4331370

## Cross-references
* TC: 9.B.278.1.4

## References
* Scorilas A et al. Cloning, physical mapping and structural characterization of the human alpha(A)-adaptin gene. Gene 289:191-9 (2002) doi:10.1016/s0378-1119(02)00504-8
* Lau AW and Chou MM. The adaptor complex AP-2 regulates post-endocytic trafficking through the non-clathrin Arf6-dependent endocytic pathway. J Cell Sci 121:4008-17 (2008) doi:10.1242/jcs.033522
